Reaction: NADH (MNXM10) + a trans-delta2-cis,cis-delta21,39-C58:3-[acp] (MNXM13115) + H(+) (MNXM1) = a cis,cis-delta21,39-C58:2-[acp] (MNXM11043) + NAD(+) (MNXM8)
Mass and charge balanced.
Compounds:
- NADH (MNXM10; chebi:57945), C21H27N7O14P2, charge -2, SMILES NC(=O)C1=CN([C@@H]2O[C@H](COP(=O)([O-])OP(=O)([O-])OC[C@H]3O[C@@H](N4C=NC5=C4N=CN=C5N)[C@H](O)[C@@H]3O)[C@@H](O)[C@H]2O)C=CC1
- a trans-delta2-cis,cis-delta21,39-C58:3-[acp] (MNXM13115; metacycM:trans-D2-cis-cis-D21-39-C58-3-ACPs), C72H133N3O9PS*2, charge -1, SMILES [*]N[C@@H](COP(=O)([O-])OCC(C)(C)[C@@H](O)C(=O)NCCC(=O)NCCSC(=O)/C=C/CCCCCCCCCCCCCCCCC/C=C\CCCCCCCCCCCCCCCC/C=C\CCCCCCCCCCCCCCCCCC)C([*])=O
- H(+) (MNXM1; mnx:PROTON), H, charge 1, SMILES [H+]
- a cis,cis-delta21,39-C58:2-[acp] (MNXM11043; metacycM:cis-cis-D21-39-C58-2-ACPs), C72H135N3O9PS*2, charge -1, SMILES [*]N[C@@H](COP(=O)([O-])OCC(C)(C)[C@@H](O)C(=O)NCCC(=O)NCCSC(=O)CCCCCCCCCCCCCCCCCCC/C=C\CCCCCCCCCCCCCCCC/C=C\CCCCCCCCCCCCCCCCCC)C([*])=O
- NAD(+) (MNXM8; chebi:57540), C21H26N7O14P2, charge -1, SMILES NC(=O)C1=CC=C[N+]([C@@H]2O[C@H](COP(=O)([O-])OP(=O)([O-])OC[C@H]3O[C@@H](N4C=NC5=C4N=CN=C5N)[C@H](O)[C@@H]3O)[C@@H](O)[C@H]2O)=C1

The same reaction in each source database:
- MetaCyc: a cis,cis-delta21,39-C58:2-[acp] + NAD+ <= a trans-delta2-cis,cis-delta21,39-C58:3-[acp] + NADH + H+
- ModelSEED: NADH + H+ + a trans-delta2-cis,cis-delta21,39-C58:3-[acp] = NAD + a cis,cis-delta21,39-C58:2-[acp]

Names: trans-delta2-cis,cis-delta21,39-C58:3-[acyl-carrier protein] reductase; trans-delta2-cis,cis-delta21,39-C58:3-[acyl-carrier protein] reductase (NADPH, B-specific); RXN1G-679.c; RXN1G-679.d; enoyl-[acyl-carrier-protein] reductase (NADPH, Si-specific); meromycolic acid enoyl-[acyl-carrier-protein] reductase
EC numbers: 1.3.1.10 (enoyl-[acyl-carrier-protein] reductase (NADPH, Si-specific)); 1.3.1.118 (meromycolic acid enoyl-[acyl-carrier-protein] reductase)
Source identifiers: MetaCyc RXN1G-679, ModelSEED rxn26692, ModelSEED rxn38646
MetaNetX MNXR123607
